Curated chemical-gene interactions, Comparative Toxicogenomics Database
Organism: Oncorhynchus mykiss

Effects on cell and tissue processes:
- [the compound co-treated with Pharmaceutical Solutions] results in increased cell death, in Gonads, Cell Line (PMID 22718253)
- [the compound co-treated with Pharmaceutical Solutions] results in decreased cell growth, in Gonads, Cell Line (PMID 22718253)

Compound: Endocrine Disruptors (MeSH D052244)
